Text mining of the figure suggests these Homo sapiens genes: IFNR, EGF, TNF, MUC1, EGFR, STAT1, WNT3A, MTOR, CTNNB1, ZEB1

Caption: Schematic diagram of proposed signaling pathway representing PD-1, PD-L1, and their interactions. PD-L1 is an immune checkpoint protein, highly expressed in part of tumor cells, and promotes tumor cell escape from T cells. PD-1 expressed on T-lymphocytes can bind to PD-L1 and inhibit T cell proliferation and activity. IFN-γ derived from tumor-infiltrating immune cells induces transcription of PD-L1 in tumor cells via the JAK/STAT signaling pathway along with NF-κB. MAPK signaling further increased the stability of PD-L1 mRNA, thus higher mRNA and protein levels, leading to increased PD-L1 membrane expression. IL-6 binds to IL-6R, resulting in homodimerization of the signal-transducing receptor subunit and activating the intracellular signaling cascades of JAK, STAT3, MAPK, and PI3K. Pathways converging with c-Jun include MAPK and JNK and their reactivation leads to c-Jun and STAT3 dependent enhancement of PD-L1 expression. YAP1 translocates to the nucleus interacting with transcription factors involved in the transcription of genes associated with cell growth and proliferation. Increased kinase activity of EGFR leads to hyperactivation of downstream signaling pathways including MAPK, PI3K/Akt/mTOR, and IL-6/JAK/STAT3 promoting tumorigenesis. PD-L1 mRNA is translated into PD-L1 protein, which is transported to the cell membrane. Akt protein kinase B, CSN5 constitutive photomorphogenic-9 signalosome 5, EGF epidermal growth factor, EGFR epidermal growth factor receptor, ERK extracellular signal-related kinases, GSK-3β glycogen synthase kinase-3β, HIF-1α hypoxia inducible factor-1α, IFN-γ interferon-γ, IFNR interferon receptor, IKKα inhibitor of nuclear factor-κB kinase α, IKKβ inhibitor of nuclear factor-κB kinase β, IKKγ inhibitor of nuclear factor-κB kinase γ, IL interleukin, JAK Janus kinase, STAT signal transducers and activators of transcription, JNK c-Jun N-terminal kinase, LncRNA long non-coding RNA, MAPK mitogen-activated protein kinase, miR microRNA, mTOR mammalian target of rapamycin, MUC1 mucin 1, NF-κB nuclear factor-κB, PD-L1 programmed cell death ligand 1, PD-L2 programmed cell death ligand 2, PIP2 phosphatidylinositol 4,5-bisphosphate, PIP3 phosphatidylinositol-3,4,5-triphosphate, PI3K phosphatidylinositol 3-kinase, Raf rapidly accelerated fibrosarcoma, Ras rat sarcoma virus, TAK1 transforming growth factor-β-activated kinase 1, TAMs tumor associated macrophages, TNF-α tumor necrosis factor-α, TNFR tumor necrosis factor receptor, Wnt wingless/integrated, Wnt3A Wnt family member 3A, YAP Yes-associated protein, ZEB1 zinc finger E‐box binding homeobox 1, PD-1 programmed cell death protein 1, c-Jun cellular homolog of the viral oncoprotein v-jun, SHP2 Src homology-2 domain-containing protein tyrosine phosphatase-2
Paper: Role of PD-1/PD-L1 signaling axis in oncogenesis and its targeting by bioactive natural compounds for cancer immunotherapy. Yogesh Godiyal, et al. Mil Med Res. 2024;11(NA). PMC11654217, F1
Pathway figure: Proposed signaling pathway representing PD-1, PD-L1, and their interactions
